# hydroperoxy icosatetraenoate dehydratase/isomerase
KEGG ortholog K18684
Symbol: ALOXE3
EC: 4.2.1.152, 5.4.4.7

Reactions catalysed:
12(S)-HPETE <=> Hepoxilin A3 (R07039)
12(S)-HPETE <=> Hepoxilin B3 (R07040)
Hydroperoxyicosatetraenoate <=> Oxoicosatetraenoate + H2O (R10761)
Hydroperoxyicosatetraenoate <=> Hydroxyepoxyicosatrienoate (R10766)
12(R)-HPETE <=> 12-OxoETE + H2O (R13044)
12(S)-HPETE <=> 12-OxoETE + H2O (R13045)

Pathways:
Arachidonic acid metabolism (map00590)
Metabolic pathways (map01100)
Cornified envelope formation (map04382)

Diseases:
Autosomal recessive congenital ichthyosis (H00734)

Functional classification:
Enzymes > 4. Lyases > 4.2  Carbon-oxygen lyases > 4.2.1  Hydro-lyases > 4.2.1.152  hydroperoxy icosatetraenoate dehydratase
Enzymes > 5. Isomerases > 5.4  Intramolecular transferases > 5.4.4  Transferring hydroxy groups > 5.4.4.7  hydroperoxy icosatetraenoate isomerase

Genes in model organisms:
Homo sapiens (human): ALOXE3
Mus musculus (house mouse): Aloxe3
Rattus norvegicus (rat): Aloxe3
Danio rerio (zebrafish): si:dkey-17e16.9

Cross-references:
GO: 0106256 0106255

References:
Yu Z et al. Human and mouse eLOX3 have distinct substrate specificities: implications for their linkage with lipoxygenases in skin. Arch Biochem Biophys 455:188-96 (2006) doi:10.1016/j.abb.2006.09.002
